# Gonadotropin-releasing hormone I
KEGG compound C07607
Also called: Gonadorelin; Gonadoliberin I; GnRH-I

Properties:
  Formula: C55H75N17O13
  Exact mass: 1181.5730
  Mol weight: 1182.29
  Sequence: Glp His Trp Ser Tyr Gly Leu Arg Pro Gly
  Type: Peptide
  Organism: Homo sapiens

Classification:
  Compounds with biological roles > Hormones and transmitters > Peptide hormones > Gonadotropin-releasing hormone
  Bioactive peptides > Hypothalamic hormones > Gonadotropin-releasing hormone

Comment:
  Same as: D08027

Cross-references:
  CAS: 33515-09-2
  PubChem: 9809
  ChEBI: 5520
  J-GLOBAL: J17.598F
